MNXR97666: DCTP transport via dGDP antiport

Reaction: dCTP [side 1] + dGDP [side 2] = dCTP [side 2] + dGDP [side 1]
Mass and charge balanced. Transport between compartments.
Compounds:
- dCTP (MNXM360; chebi:61481), C9H12N3O13P3, charge -4, SMILES NC1=NC(=O)N([C@H]2C[C@H](O)[C@@H](COP(=O)([O-])OP(=O)([O-])OP(=O)([O-])[O-])O2)C=C1
- dGDP (MNXM436; chebi:58595), C10H12N5O10P2, charge -3, SMILES NC1=NC2=C(N=CN2[C@H]2C[C@H](O)[C@@H](COP(=O)([O-])OP(=O)([O-])[O-])O2)C(=O)N1

The same reaction in each source database:
- BiGG DNDPt53m (DCTP transport via dGDP antiport): DGDP C10H12N5O10P2 [cytosol] + DCTP C9H12N3O13P3 [mitochondrion] = DCTP C9H12N3O13P3 [cytosol] + DGDP C10H12N5O10P2 [mitochondrion]
- VMH DNDPt53m: dCTP [cytosol] + dGDP [mitochondrion] => dGDP [cytosol] + dCTP [mitochondrion]
